PITX1 (paired-like homeodomain 1)
Signalling relations curated in SPIKE. Organism: Homo sapiens.

Interacts with: NEUROD1 (IP) [PMID 16189514]; NR5A1 (IP) [PMID 16189514]; RBPMS (IP) [PMID 16189514, 16713569]; DVL3 (IP) [PMID 16189514]; RHOXF2 (Y2H) [PMID 16189514]